Ventricular system development enabled by sart1 Drer
GO-CAM causal activity model. Organism: Danio rerio.
Gene products: sart1

Activities:
1. activity of sart1 [mutant phenotype: PMID 33105605]
   is causally upstream of or within ventricular system development [mutant phenotype: PMID 33105605]

2. activity of sart1 [mutant phenotype: PMID 33105605]
   is causally upstream of or within brain development [mutant phenotype: PMID 33105605]

3. activity of sart1 [mutant phenotype: PMID 33105605]
   is causally upstream of or within eye development [mutant phenotype: PMID 33105605]
Other statements:
- brain development
- eye development
- molecular_function
- sart1
- ventricular system development